beta-D-fucosidase
EC 3.2.1.38
Class: Hydrolases > Glycosylases > Glycosidases, i.e. enzymes that hydrolyse O- and S-glycosyl compounds
Systematic name: beta-D-fucoside fucohydrolase
Also called: beta-fucosidase

Reaction:
* Hydrolysis of terminal non-reducing beta-D-fucose residues in beta-D-fucosides

Comment:
* Enzymes from some sources also hydrolyse beta-D-galactosides and/or beta-D-glucosides and/or alpha-L-arabinosides. The activity of EC 3.2.1.37 xylan 1,4-beta-xylosidase, is an associated activity found in some sources (e.g. liver).

History:
* EC 3.2.1.38 created 1965, deleted 1972, reinstated 1978

References:
* Chinchetru MA et al. Characterization and kinetics of beta-D-gluco/fuco/galactosidase from sheep liver. Comp Biochem Physiol B 75:719-28 (1983) PMID:6413126
* Chinchetru MA et al. Purification and characterization of a broad specificity beta-glucosidase from sheep liver. Int J Biochem 21:469-76 (1989) PMID:2503402
* Rodriguez JA et al. beta-Fucosidase, beta-glucosidase and beta-galactosidase activities associated in bovine liver. Int J Biochem 14:695-8 (1982) PMID:6811346
* Wiederschain GY and Prokopenkov AA. Beta-D-galactosidase and beta-D-fucosidase of pig kidney. Arch Biochem Biophys 158:539-43 (1973) PMID:4782520
* Wiederschain GYa et al. Specificity patterns of different types of human fucosidase. Recognition of a certain region of the pyranose ring in sugars by the enzymes. Biochim Biophys Acta 659:434-44 (1981) PMID:6789883
